asparaginyl-tRNA synthase (glutamine-hydrolysing)
EC 6.3.5.6
Class: Ligases > Forming carbon-nitrogen bonds > Carbon-nitrogen ligases with glutamine as amido-N-donor
Systematic name: L-aspartyl-tRNAAsn:L-glutamine amido-ligase (ADP-forming)
Also called: Asp-AdT; Asp-tRNAAsn amidotransferase; aspartyl-tRNAAsn amidotransferase; Asn-tRNAAsn:L-glutamine amido-ligase (ADP-forming); aspartyl-tRNAAsn:L-glutamine amido-ligase (ADP-forming); GatCAB

Reaction:
- ATP + L-aspartyl-tRNAAsn + L-glutamine + H2O = ADP + phosphate + L-asparaginyl-tRNAAsn + L-glutamate
- (1a) L-glutamine + H2O = L-glutamate + NH3
- (1b) ATP + L-aspartyl-tRNAAsn = ADP + 4-phosphooxy-L-aspartyl-tRNAAsn
- (1c) 4-phosphooxy-L-aspartyl-tRNAAsn + NH3 = L-asparaginyl-tRNAAsn + phosphate

Reactions in KEGG:
- L-Asparaginyl-tRNA(Asn) + L-Glutamate + Orthophosphate + ADP <=> L-Aspartyl-tRNA(Asn) + L-Glutamine + ATP + H2O (R04212)

Substrates:
- ATP; L-aspartyl-tRNA(Asn); L-glutamine; H2O; 4-phosphooxy-L-aspartyl-tRNAAsn; NH3

Products:
- ADP; phosphate; L-asparaginyl-tRNA(Asn); L-glutamate; NH3; 4-phosphooxy-L-aspartyl-tRNAAsn

Pathways:
- Aminoacyl-tRNA biosynthesis (map00970)

Comment:
- This reaction forms part of a two-reaction system for producing asparaginyl-tRNA in Deinococcus radiodurans and other organisms lacking a specific enzyme for asparagine synthesis. In the first step, a non-discriminating ligase (EC 6.1.1.23, aspartate---tRNAAsn ligase) mischarges tRNAAsn with aspartate, leading to the formation of aspartyl-tRNAAsn. The aspartyl-tRNAAsn is not used in protein synthesis until the present enzyme converts it into asparaginyl-tRNAAsn (aspartyl-tRNAAsp is not a substrate for this enzyme). A glutaminase subunit (cf. EC 3.5.1.2, glutaminase) produces an ammonia molecule that is transferred by a 30 A tunnel to a synthase subunit, where it is ligated to the carboxy group that has been activated by phosphorylation. Bacterial GatCAB complexes also has the activity of EC 6.3.5.7 [glutaminyl-tRNA synthase (glutamine-hydrolysing)].

Orthologs:
- aspartyl-tRNA(Asn)/glutamyl-tRNA(Gln) amidotransferase subunit A (gatA, QRSL1, K02433): human QRSL1; budding yeast HER2; Arabidopsis AT3G25660
- aspartyl-tRNA(Asn)/glutamyl-tRNA(Gln) amidotransferase subunit B (gatB, PET112, K02434): human GATB; budding yeast PET112; Arabidopsis GATB
- aspartyl-tRNA(Asn)/glutamyl-tRNA(Gln) amidotransferase subunit C (gatC, GATC, K02435): human GATC; Arabidopsis AT4G32915

History:
- EC 6.3.5.6 created 2002, modified 2012, modified 2019

References:
- Curnow AW et al. Glutamyl-tRNA(Gln) amidotransferase in Deinococcus radiodurans may be confined to asparagine biosynthesis. Proc Natl Acad Sci U S A 95:12838-43 (1998) PMID:9789001
- Ibba M and Soll D. Aminoacyl-tRNA synthesis. Annu Rev Biochem 69:617-50 (2000) PMID:10966471
- Min B et al. Transfer RNA-dependent amino acid biosynthesis: an essential route to asparagine formation. Proc Natl Acad Sci U S A 99:2678-83 (2002) PMID:11880622
